Organism: Danio rerio
Source: miRTarBase
Content: experimentally tested microRNA to target interactions; genes are those of the organism named

Repressed targets with strong evidence (1):
- add3a (adducin 3 (gamma) a): GFP reporter assay, qRT-PCR (site UACCACUCAUCUCUCAUGUUGUCAG); PMID 20460367

microRNA: dre-miR-143
